Pitx3 (MGI:MGI:1100498)
GO-CAM causal activity model. Organism: Mus musculus.

Annotated activities:
- Pitx3 acts causally upstream of or within midbrain development (results in development of substantia nigra pars compacta) [mutant phenotype: PMID 17919745]
- Pitx3 acts causally upstream of or within regulation of gene expression (occurs in neuron) [mutant phenotype: PMID 19515692]
- Pitx3 acts causally upstream of or within neuron development (occurs in midbrain; results in development of dopaminergic neuron) [mutant phenotype: PMID 14973278]
- Pitx3 acts causally upstream of or within midbrain development (results in development of midbrain) [mutant phenotype: PMID 14973278]
- Pitx3 acts causally upstream of or within locomotory behavior [mutant phenotype: PMID 17919745]
- Pitx3 acts causally upstream of or within regulation of gene expression [direct assay: PMID 17761882]